Selenocysteinyl-tRNA(Sec) biosynthesis in Rippkaea orientalis (strain PCC 8801 / RF-1) (Cyanothece sp. (strain PCC 8801))

Class: Aminoacyl-tRNA biosynthesis

Sub-pathway: L-seryl-tRNA(Sec) from L-serine and tRNA(Sec)
Step 1 of 1: Serine--tRNA ligase, gene serS (PCC8801_3186), UniProt B7JY63, EC 6.1.1.11
  tRNA(Ser) + L-serine + ATP = L-seryl-tRNA(Ser) + AMP + diphosphate + H(+) [RHEA:12292]
  tRNA(Sec) + L-serine + ATP = L-seryl-tRNA(Sec) + AMP + diphosphate + H(+) [RHEA:42580]
  Location: Cytoplasm
  Evidence for the pathway: by sequence model
